Dietary guanidineacetic acid supplementation ameliorated meat quality and regulated muscle metabolism of broilers subjected to pre-slaughter transport stress by metabolomics analysis
Dietary guanidineacetic acid supplementation ameliorated meat quality and regulated muscle metabolism of broilers subjected to pre-slaughter transport stress by metabolomics analysis. Bolin Zhang, et al. Poult Sci. 2022 Apr;101(4):101739. PMC8881659, F7

Overview of some important metabolites and major metabolic pathway linked to glycolysis and amino acid metabolism, lipid metabolism, Cr and PCr metabolism and oxidative stress and antioxidant pathway in broilers treated with pre-slaughter transport and GAA supplementation. “” and “” mean that the metabolites were upregulated and downregulated by pre-slaughter transport stress, respectively; “” and “” mean that the metabolites were upregulated and down-regulated by 1,200 mg/kg guanidinoacetic acid supplementation , respectively. Abbreviations: ADP, adenosine diphosphate; ATP, adenosine triphosphate; Cr, creatine; PCr, phosphocreatine.
